Overview of cellular Na+ transport mechanisms and important components of the salt stress response network in plant root cells
Plant salt-tolerance mechanisms. Ulrich Deinlein, et al. Trends Plant Sci. ;19(6):371-379. PMC4041829, F1

Overview of cellular Na+ transport mechanisms and important components of the salt stress response network in plant root cells. Na+ (depicted in red) enters the cell via non- selective cation channels (NSCCs) and other, as yet largely unknown membrane transporters (cellular Na+ influx mechanisms highlighted with orange). Inside the cell, Na+ is sensed by an as yet unidentified sensory mechanism. At the next step, Ca2+, ROS and hormone signaling cascades are activated. CBLs, CIPKs and CDPKs are part of the Ca2+signaling pathway (sensing and signaling components highlighted with blue), which can alter the global transcriptional profile of the plant (transcription factor families in the nucleus depicted in purple; an AP2/ERF and a bZIP transcription factor that negatively regulate HKT gene expression are shown as an example). Ultimately these early signaling pathways result in expression and activation of cellular detoxification mechanisms, including HKT, NHX and the SOS Na+ transport mechanisms as well as osmotic protection strategies (cellular detoxification mechanisms highlighted with light green). Furthermore, the Na+ distribution in the plant is regulated in a tissue-specific manner by unloading of Na+ from the xylem.

Candidate Homo sapiens genes, from OCR of the figure and alias matching: MYB, ERF, SOS2
